Organism: Homo sapiens

Regulation collected from pathway and interaction resources:
AR (Androgen receptor) regulates transcription of [this gene product] [HTRIdb; PMID 20610535]
CTCF (Transcriptional repressor CTCF) induces transcription of [this gene product] [ExTRI, PAZAR, TRRUST, DoRothEA confidence A; PMID 23620300]
Binding partners, no direction known: ALX1 [HPRD, InnateDB, SPIKE; PMID 16189514]; EIF1AX [HINT, HPRD, IntAct, Lit-BM-17; PMID 11447110, 21139563, 23435562]; MAGOH [HINT, HPRD, IntAct, Lit-BM-17; PMID 11447110, 21139563, 23435562]; PAX3 [HINT, HuRI; PMID 15143176]; PAX6 [HINT, HPRD, Lit-BM-17, SPIKE; PMID 15143176, 16189514]; PBX4 [HuRI, IntAct; PMID 25416956, 29892012, 31515488, 32296183]; PITX1 [HuRI, IntAct; PMID 24722188, 32296183]; RAN [BioGRID, HINT, IntAct, Lit-BM-17; PMID 17828378, 21139563, 23435562]; RBM8A [HINT, HPRD, Lit-BM-17; PMID 11447110, 23435562]; UBE2I [HINT, HPRD, IntAct, Lit-BM-17; PMID 11447110, 21139563, 23435562]

Intercellular roles and location: intracellular

Target: IPO13
Identifier: O94829
Protein name: Importin-13